# CadR-PbrR regulon

Organism: Cellvibrio japonicus Ueda107
Source: RegPrecise 3
Regulator type: Transcription factor
Regulation mode: activator
Size: 5 genes in 1 operons
Method: comparative genomics reconstruction; positions are relative to the first gene's start codon

Regulated operons:
- czcD-CJA_1840-czcC-czcB-czcA. Site: ACCCTCTAGTAACTATAGAGT at -63 (score 6.2). Genes: czcD (CJA_1839): Co/Zn/Cd efflux protein; CJA_1840: hypothetical protein; czcC (CJA_1841): Heavy metal efflux RND outer membrane protein; czcB (CJA_1842): Heavy metal efflux RND transporter, membrane fusion protein; czcA (CJA_1843): Heavy metal efflux RND transmembrane protein.

Biological process: Lead resistance; Cadmium resistance
Effector: Lead ion, (Pb2+); Cadmium, ion (Cd2+)
Regulator family: MerR
Regulator locus tag: CJA_1838
Regulog: CadR-PbrR - Oceanospirillales/Alteromonadales
